Automatic matches of the figure's words to Homo sapiens gene names (unchecked): MED12, ZNRF3, GSK3B, LRP6

Caption: Genetic mutations in adrenocortical carcinoma. In adrenocortical carcinoma, mutations in the β-catenin system have been reported. (A) β-catenin pathway in non-ACC. (B) β-catenin pathway in ACC. AXIN2 is β-catenin regulator via GSK3B. ZNRF3 is a ubiquitin ligase that regulates the degradation of Frizzled and LRP6. Mutation of MED12 enhances the activation of Akt and further enhances the transcriptional activity of β-catenin.
Paper: Molecular Mechanisms of Functional Adrenocortical Adenoma and Carcinoma: Genetic Characterization and Intracellular Signaling Pathway. Hiroki Shimada, et al. Biomedicines. 2021 Aug;9(8):892. PMC8389593, F8
Pathway figure: Molecular Mechanisms of Functional Adrenocortical Adenoma and Carcinoma: Genetic Characterization and Intracellular Signaling Pathway
